Pathway figure: Two major signaling axes in IGF-1-mediated EMTs in human breast, lung, and gastric cancers
Paper: Molecular Signatures of the Insulin-Like Growth Factor 1-Mediated Epithelial-Mesenchymal Transition in Breast, Lung and Gastric Cancers. Armando Cevenini, et al. Int J Mol Sci. 2018 Aug;19(8):2411. PMC6122069, Figure 1
Automatic matches of the figure's words to Homo sapiens gene names (unchecked): IGF1, IGF1R, TM4SF4, DDR1, SRC, ANXA2, CBLB, IRS1, MEMO1, GRB2, IFITM2, CTNNB1, STAT3, TWIST1, ZEB1, ZEB2, MUC1

Caption: Two major signaling axes in IGF-1-mediated EMTs in human breast, lung, and gastric cancers. IGF-1/IGF-1R signaling axis via IRS-1/PI3K/AKT/GSK-3β/NF-κB and RAS/RAF/MEK/ERK pathways leads to the activation of EMT markers, namely ZEB1/2, SNAIL1 and TWIST1. The interplay between IGF-1 and TGF-β signaling pathways for EMT induction is also indicated. The key mediators involved in EMT induction by IGF-1 are labeled with (#) in breast, (§) in lung cancers and (*) in gastric. WISP3: WNT1 inducible signaling pathway protein 3; TM4SF4: transmembrane 4L six family member 4; ANXA2: annexin A2; CBLB: Cbl proto-oncogene B; IFITM2: interferon induced transmembrane protein 2; STAT3: signal transducer and activator of transcription 3; MUC1: mucin1; DDR1: discoidin domain receptor 1; MEMO1: mediator of ErbB2-driven cell motility 1; PTP: phosphotyrosine phosphatase; FAK: focal adhesion kinase.
